# FMN reductase (NADPH)
EC 1.5.1.38
Class: Oxidoreductases > Acting on the CH-NH group of donors > With NAD+ or NADP+ as acceptor
Systematic name: FMNH2:NADP+ oxidoreductase
Also called: FRP; flavin reductase P; SsuE

Reaction
  FMNH2 + NADP+ = FMN + NADPH + H+

Reactions in KEGG
  Reduced FMN + NADP+ <=> FMN + NADPH + H+ (R05706)

Substrates
  FMNH2; NADP+

Products
  FMN; NADPH; H+

Pathways
  Riboflavin metabolism (map00740)
  Metabolic pathways (map01100)

Comment
  The enzymes from bioluminescent bacteria contain FMN [4], while the enzyme from Escherichia coli does not [8]. The enzyme often forms a two-component system with monooxygenases such as luciferase. Unlike EC 1.5.1.39, this enzyme does not use NADH as acceptor [1,2]. While FMN is the preferred substrate, the enzyme can also use FAD and riboflavin with lower activity [3,6,8].

Orthologs
  FMN reductase (ssuE, msuE, K00299): E. coli ssuE
  FMN reductase (NADPH) (nfrA1, K19285)

History
  EC 1.5.1.38 created 2011

References
  Gerlo E and Charlier J. Identification of NADH-specific and NADPH-specific FMN reductases in Beneckea harveyi. Eur J Biochem 57:461-7 (1975) PMID:1175652
  Jablonski E and DeLuca M. Purification and properties of the NADH and NADPH specific FMN oxidoreductases from Beneckea harveyi. Biochemistry 16:2932-6 (1977) PMID:880288
  Jablonski E and DeLuca M. Studies of the control of luminescence in Beneckea harveyi: properties of the NADH and NADPH:FMN oxidoreductases. Biochemistry 17:672-8 (1978) PMID:23827
  Lei B et al. Vibrio harveyi NADPH-flavin oxidoreductase: cloning, sequencing and overexpression of the gene and purification and characterization of the cloned enzyme. J Bacteriol 176:3552-8 (1994) PMID:8206832
  Tanner JJ et al. Flavin reductase P: structure of a dimeric enzyme that reduces flavin. Biochemistry 35:13531-9 (1996) PMID:8885832
  Liu M et al. Vibrio harveyi NADPH:FMN oxidoreductase: preparation and characterization of the apoenzyme and monomer-dimer equilibrium. Arch Biochem Biophys 337:89-95 (1997) PMID:8990272
  Lei B and Tu SC. Mechanism of reduced flavin transfer from Vibrio harveyi NADPH-FMN oxidoreductase to luciferase. Biochemistry 37:14623-9 (1998) PMID:9772191
  Eichhorn E et al. Characterization of a two-component alkanesulfonate monooxygenase from Escherichia coli. J Biol Chem 274:26639-46 (1999) PMID:10480865
